Slc15a1 (MGI:MGI:1861376)
Organism: Mus musculus
Type: Gene Ontology causal activity model

Annotated activities:
- Slc15a1 acts causally upstream of or within oligopeptide transport [direct assay: PMID 11004485]
- Slc15a1 has proton-dependent oligopeptide secondary active transmembrane transporter activity [direct assay: PMID 11004485]
Other statements:
- Slc15a1 (located in membrane) [direct assay: PMID 11004485]